LIN-12/Notch Lateral Signaling
Caenorhabditis elegans pathway, WikiPathways WP2223
Classified as: Notch signaling pathway

Lateral signaling targets and negative regulation of LET-23 signaling. The LIN-12/Notch pathway plays two related roles in vulval development; to prevent adjacent induced vulval precursor cells (VPCs) from both becoming 1° VPCs and to induce VPCs adjacent to the 1°VPC to take a 2° cell fate.
See figure 14 in http://www.wormbook.org/chapters/www_vulvaldev/vulvaldev.pdf.

Steps of the pathway:
- ark-1 -| LET-23
- LET-23 -> LET-60
- LET-23 -| (lst-1, lst-2, lst-4)
- LET-60 -> MPK-1
- sli-1 -| LET-23
- LIN-12 -> (ark-1, lip-1, dpy-23, lst-3 (ccar-1))
- LIN-12 -> (lst-1, lst-2, lst-4)
- lip-1 -| MPK-1
- unc-101 -| LET-23
- gap-1 -| LET-60
- lst-2 -| MPK-1

Also drawn, without a connecting line: apm-1

Gene products (15): lin-12, lst-1, lst-2, lst-4, ark-1, lip-1, dpy-23, ccar-1, let-23, let-60, mpk-1, sli-1, unc-101, apm-1, gap-1

Literature for components:
- LIN-12: PMID 18050418
- lst-1: PMID 18050418
- lst-2: PMID 18050418
- lst-4: PMID 18050418
- ark-1: PMID 18050418
- lip-1: PMID 18050418
- dpy-23: PMID 18050418
- lst-3 (ccar-1): PMID 18050418
- LET-23: PMID 18050418
- LET-60: PMID 18050418
- MPK-1: PMID 18050418
- sli-1: PMID 18050418
- unc-101: PMID 18050418
- apm-1: PMID 18050418
- gap-1: PMID 18050418
References:
- Sternberg PW (2005) Vulval development. WormBook. PMID 18050418
- Yoo AS et al. (2004) Crosstalk between the EGFR and LIN-12/Notch pathways in C. elegans vulval development. Science. PMID 14752159